One subsystem of Yilmaz2016 - Genome scale metabolic model - Caenorhabditis elegans (iCEL1273) (BioModels MODEL1604210000), a genome-scale metabolic model of Caenorhabditis elegans: 31 reactions and 4 genes.

1. Bacterial degradation
   Bacteria in diet [extracellular] + 6 ATP [cytosol] + 6 H2O [cytosol] → 0.129212 phospholipid component of E. coli diet [extracellular] + 5.03713 Protein component of bacterial diet [extracellular] + 0.027377 Peptidoglycan subunit of bacteria [extracellular] + 0.152754 glycogen [extracellular] + Soluble pool in bacterial diet [extracellular] + 0.008331 Lipopolysaccharide (bacteria) [extracellular] + 0.099745 DNA component of bacterial diet [extracellular] + 0.636031 RNA component of bacterial diet [extracellular] + 6 ADP [cytosol] + 6 H+ [cytosol] + 6 Phosphate [cytosol]

2. Bacterial peptide uptake during digestion
   Protein component of bacterial diet [extracellular] → Protein component of bacterial diet [cytosol]

3. Bacterial peptide degradation
   Protein component of bacterial diet → 0.096044 L-Alanine + 0.055304 L-Arginine + 0.04507 L-Asparagine + 0.04507 L-Aspartate + 0.017123 L-Cysteine + 0.049203 L-Glutamate + 0.049203 L-Glutamine + 0.114544 Glycine + 0.017713 L-Histidine + 0.05432 L-Isoleucine + 0.084235 L-Leucine + 0.064161 L-Lysine + 0.028735 L-Methionine + 0.034639 L-Phenylalanine + 0.04133 L-Proline + 0.040346 L-Serine + 0.047432 L-Threonine + 0.010628 L-Tryptophan + 0.025782 L-Tyrosine + 0.079118 L-Valine  (cytosol)
   Genes: ND

4. Bacterial RNA uptake during digestion
   RNA component of bacterial diet [extracellular] → RNA component of bacterial diet [cytosol]

5. Bacterial RNA degradation
   RNA component of bacterial diet → 0.267606 AMP + 0.197183 CMP + 0.317684 GMP + 0.217527 UMP  (cytosol)
   Genes: ND

6. Bacterial DNA uptake during digestion
   DNA component of bacterial diet [extracellular] → DNA component of bacterial diet [cytosol]

7. Bacterial DNA degradation
   DNA component of bacterial diet → 0.246507 dAMP + 0.253493 dCMP + 0.253493 dGMP + 0.246507 dTMP  (cytosol)
   Genes: ND

8. Bacterial peptidoglycan uptake during digestion
   Peptidoglycan subunit of bacteria [extracellular] → Peptidoglycan subunit of bacteria [cytosol]

9. Bacterial peptidoglycan degradation
   Peptidoglycan subunit of bacteria + H+ + 8 H2O → 2 N-Acetyl-D-glucosamine + D-Lactate + L-Glutamate + 3 L-Alanine + L-Lysine + CO2  (cytosol)
   Genes: ND

10. Bacterial LPS degradation into lipa (inner LPS plus first two outer monomers) and outerlps_BAC (the rest of LPS)
   Lipopolysaccharide (bacteria) → KDO(2)-lipid (A) + Outer section of lipopolysaccharide (bacteria)  (extracellular)
   Genes: ND

11. Bacterial lipa (inner LPS and first two monomers of outer section) uptake
   KDO(2)-lipid (A) [extracellular] → KDO(2)-lipid (A) [cytosol]

12. Bacterial lipa (inner LPS and first two monomers of outer section) degradation
   KDO(2)-lipid (A) + 4 NADH + 5 H2O → Dodecanoate (n-C12:0) + 5 tetradecanoate (n-C14:0) + 4 NAD+ + 2 alpha-D-Ribose 5-phosphate + 2 Pyruvate + 2 D-Glucosamine  (cytosol)
   Genes: ND

13. Bacterial outer LPS (except for the first two monomers embedded in lipa) uptake
   Outer section of lipopolysaccharide (bacteria) [extracellular] → Outer section of lipopolysaccharide (bacteria) [cytosol]

14. Bacterial outer LPS (except for the first two monomers embedded in lipa) degradation
   Outer section of lipopolysaccharide (bacteria) + 10 H2O + 4 H+ + 2 NADH → 9 alpha-D-Glucose + 2 Ethanolamine + Pyruvate + 2 NAD+  (cytosol)
   Genes: ND

15. glycogen assimilation
   glycogen [extracellular] → glycogen [cytosol]

16. bacterial glycogen degradation
   glycogen + 0.5 Phosphate → 0.5 D-Glucose 1-phosphate + 0.5 Limited dextrin 1  (cytosol)
   Genes: pygl-1 [T22F3.3]

17. Bacterial soluble pool composition
   Soluble pool in bacterial diet → 0.00625 Molybdate + 1e-05 Ubiquinone-8 + 0.00016 Thiamin + 0.000903 Thiamine diphosphate + 1e-05 Adenosylcobalamin + 1e-05 Selenocysteine + 1e-05 Cob(I)alamin + 0.000443 Riboflavin + 1.8e-05 Protoheme + 0.0001 Pyridoxine + 0.000893 Fe2+ + 0.0001 Pyridoxamine + 0.001172 FMN + 1e-05 Folate + 0.004018 N2-Acetyl-L-ornithine + 1e-05 (R)-Pantothenate + 0.002774 FAD + 0.000102 Pyridoxal + 1e-05 trimethylamine + 1e-05 O-Acetyl-L-serine  (extracellular)

18. dephosphorylation of thiamine pyrophosphate
   2 H2O + Thiamine diphosphate → H+ + 2 Phosphate + Thiamin  (extracellular)

19. Bacterial phospholipid composition
   phospholipid component of E. coli diet → 0.179791 Phosphatidylglycerol (bacteria) + 0.750046 Phosphatidylethanolamine (bacteria) + 0.020146 Phosphatidylserine (bacteria) + 0.050017 Cardiolipin (bacteria)  (extracellular)

20. Bacterial phosphatidylethanolamine uptake
   Phosphatidylethanolamine (bacteria) [extracellular] → Phosphatidylethanolamine (bacteria) [cytosol]

21. Bacterial phosphatidylethanolamine degradation
   Phosphatidylethanolamine (bacteria) + 2 H2O → sn-Glycero-3-phosphoethanolamine + 2 R total from bacterial diet + 2 H+  (cytosol)
   Genes: C07E3.9 or Y69A2AL.2

22. Bacterial fatty acid composition
   R total from bacterial diet → 0.056282 tetradecanoate (n-C14:0) + 0.430027 Hexadecanoate (n-C16:0) + 0.042082 Palmitoleic acid + 0.311026 cis-9,10-methylenehexadecanoic acid + 0.065863 cis-11,12-methyleneoctadecanoic acid + 0.09472 Vaccenic acid  (cytosol)

23. Bacterial phosphatidylglycerol uptake
   Phosphatidylglycerol (bacteria) [extracellular] → Phosphatidylglycerol (bacteria) [cytosol]

24. Bacterial phosphatidylglycerol degradation
   Phosphatidylglycerol (bacteria) + 3 H2O → Glycerol 3-phosphate + Glycerol + 2 R total from bacterial diet + 3 H+  (cytosol)
   Genes: C07E3.9 or Y69A2AL.2

25. Bacterial phosphatidylserine uptake
   Phosphatidylserine (bacteria) [extracellular] → Phosphatidylserine (bacteria) [cytosol]

26. Bacterial phosphatidylserine degradation
   Phosphatidylserine (bacteria) + 3 H2O → O-Phospho-L-serine + Glycerol + 2 R total from bacterial diet + 3 H+  (cytosol)
   Genes: C07E3.9 or Y69A2AL.2

27. Bacterial cardiolipin uptake
   Cardiolipin (bacteria) [extracellular] → Cardiolipin (bacteria) [cytosol]

28. Bacterial cardiolipin degradation (major components)
   Cardiolipin (bacteria) → Phosphatidylglycerol (bacteria) + Phosphatidate (bacteria)  (cytosol)

29. Bacterial phosphatidate degradation
   Phosphatidate (bacteria) + 3 H2O → Glycerol + 2 R total from bacterial diet + H+ + Phosphate  (cytosol)
   Genes: C07E3.9 or Y69A2AL.2

Boundary reactions, extracellular, enters the system: Bacteria in diet.

Boundary reactions, extracellular, leaves the system: AMP.

Subsystem: Bacterial digestion